Pathway: glycerol degradation via glycerol kinase pathway
Organism: Geobacillus kaustophilus (strain HTA426)

Class: Polyol metabolism

Sub-pathway: sn-glycerol 3-phosphate from glycerol
Step 1 of 1: Glycerol kinase, gene glpK (GK1360), UniProt Q5L091, EC 2.7.1.30
  glycerol + ATP = sn-glycerol 3-phosphate + ADP + H(+) [RHEA:21644]
  Regulation: Activated by phosphorylation and inhibited by fructose 1,6-bisphosphate (FBP).
  Evidence for the pathway: by sequence model
